Organism: Homo sapiens
EC: 2.7.11.1
Location: Single-pass membrane protein; Mitochondrion outer membrane
General function: Involved in protein kinase activity
Specific function: Protects against mitochondrial dysfunction during cellular stress, potentially by phosphorylating mitochondrial proteins
Domains: Pkinase (PF00069)

Associated metabolites:
Magnesium; Adenosine triphosphate; ADP

Gene Ontology:
Function: catalytic activity; protein kinase activity; protein serine/threonine kinase activity; adenyl ribonucleotide binding; binding; transferase activity; transferase activity, transferring phosphorus-containing groups; kinase activity; nucleoside binding; purine nucleoside binding; adenyl nucleotide binding; atp binding
Process: cellular metabolic process; metabolic process; protein amino acid phosphorylation; phosphorus metabolic process; phosphate metabolic process; phosphorylation

References:
PMID 14702039, PMID 15489334, PMID 16710414, PMID 17344846, PMID 11494141, PMID 14607334, PMID 18687899, PMID 15349860, PMID 15349870, PMID 15596610, PMID 15505171, PMID 15087508, PMID 16207217, PMID 15970950, PMID 16207731, PMID 15955953, PMID 16009891, PMID 16969854, PMID 16966503, PMID 17030667, PMID 16401616, PMID 16632486, PMID 16482571, PMID 16257123, PMID 18330912

Protein: Serine/threonine-protein kinase PINK1, mitochondrial (gene PINK1, UniProt Q9BXM7, HMDBP01217, locus 1p36); also called BRPK, PTEN-induced putative kinase protein 1